SARS-CoV-2 S to AngII-AT1R-NOX2 signaling pathway
KEGG network element N01307, Homo sapiens
Type: Pathogen

Definition:
S -| ACE2 -| AngII -> AGTR1 -> NOX2 -> ROS -> NFKB -> (TNF,IL6,IL1B,IL12,MMP3,MMP1,CCL2,CXCL8)

Steps:
Step 1: S inhibits ACE2.
Step 2: ACE2 inhibits AngII (Angiotensin II).
Step 3: AngII activates AGTR1.
Step 4: AGTR1 activates NOX2 (CYBB).
Step 5: NOX2 leads to ROS (Superoxide+Hydrogen peroxide).
Step 6: ROS activates NFKB (NFKB1+RELA).
Step 7: NFKB activates (TNF,IL6,IL1B,IL12,MMP3,MMP1,CCL2,CXCL8) (TNF, IL6, IL1B, IL12A, IL12B, MMP3, MMP1, CCL2, CXCL8).

Perturbants:
* K24152 (S)  S; SARS coronavirus spike glycoprotein

Metabolites:
* Angiotensin II (C02135)
* Superoxide (C00704)
* Hydrogen peroxide (C00027)

Genes:
* ACE2; angiotensin I converting enzyme 2 (GeneID 59272)
* AGTR1; angiotensin II receptor type 1 (GeneID 185)
* CYBB; cytochrome b-245 beta chain (GeneID 1536)
* NFKB1; nuclear factor kappa B subunit 1 (GeneID 4790)
* RELA; RELA proto-oncogene, NF-kB subunit (GeneID 5970)
* TNF; tumor necrosis factor (GeneID 7124)
* IL6; interleukin 6 (GeneID 3569)
* IL1B; interleukin 1 beta (GeneID 3553)
* IL12A; interleukin 12A (GeneID 3592)
* IL12B; interleukin 12B (GeneID 3593)
* MMP3; matrix metallopeptidase 3 (GeneID 4314)
* MMP1; matrix metallopeptidase 1 (GeneID 4312)
* CCL2; C-C motif chemokine ligand 2 (GeneID 6347)
* CXCL8; C-X-C motif chemokine ligand 8 (GeneID 3576)

Network maps:
* SARS coronavirus 2 (SARS-CoV-2) (nt06171)

Pathways:
* Coronavirus disease - COVID-19 (hsa05171)

Diseases:
* COVID-19 (H02398)

References:
* Gubernatorova EO et al. IL-6: Relevance for immunopathology of SARS-CoV-2. Cytokine Growth Factor Rev 53:13-24 (2020) doi:10.1016/j.cytogfr.2020.05.009
* Banu N et al. Protective role of ACE2 and its downregulation in SARS-CoV-2 infection leading to Macrophage Activation Syndrome: Therapeutic implications. Life Sci 256:117905 (2020) doi:10.1016/j.lfs.2020.117905
* Zhang H et al. Angiotensin-converting enzyme 2 (ACE2) as a SARS-CoV-2 receptor: molecular mechanisms and potential therapeutic target. Intensive Care Med 46:586-590 (2020) doi:10.1007/s00134-020-05985-9
* Magro C et al. Complement associated microvascular injury and thrombosis in the pathogenesis of severe COVID-19 infection: A report of five cases. Transl Res 220:1-13 (2020) doi:10.1016/j.trsl.2020.04.007
